CLN8 (Homo sapiens): relations recorded in Comparative Toxicogenomics Database
Pathway Commons computed the links between genes from records about chemicals. Many just mean that two genes share a chemical or a treatment in the cited papers.

CLN8 has its expression controlled by NOG [PMID 27188386].
CLN8 is affected by (S)-colchicine [PMID 24211769]; 1-chloro-2,4-dinitrobenzene; 2-palmitoylglycerol [PMID 37199045]; Arsenic [PMID 25304211]; Copper [PMID 20971185]; Delta(9)-tetrahydrocannabinol [PMID 29691375]; T-2 toxin [PMID 34581912]; Zinc deficiency [PMID 18593933]; adenine [PMID 24211769]; aflatoxin B1 [PMID 27153756]; aristolochic acid A [PMID 33212167]; benzo[a]pyrene [PMID 21632981, 27901495]; bisphenol A [PMID 29275510, 31601247, 32145629]; butanal [PMID 26079696]; copper(II) sulfate [PMID 19549813]; coumestrol [PMID 19167446]; cyclosporin A [PMID 19770486, 20106945, 25562108]; dorsomorphin [PMID 27188386]; endosulfan [PMID 29391264, 30090376]; ethyl methanesulfonate [PMID 23649840]; formaldehyde [PMID 23649840]; fulvestrant [PMID 31601247]; hydroxyurea [PMID 24211769]; lead(0) [PMID 19921347, 28903495]; mercury dibromide [PMID 26272509, 27188386].
CLN8 is affected by methotrexate [PMID 17400583]; methyl methanesulfonate [PMID 23649840, 24211769]; paracetamol [PMID 18544908, 21420995, 33387578]; phenylmercury acetate [PMID 26272509, 27188386]; potassium chromate [PMID 22714537]; sodium arsenite [PMID 21457566, 29361514]; temozolomide [PMID 31758290]; valproic acid [PMID 19101580, 23179753, 24383497, 24935251, 25979313, 27188386 and 1 more].